# Ceftezole sodium (JAN)
KEGG drug D01517
Also called: Celoslin (TN); Falomesin (TN)

Properties
Formula: C13H11N8O4S3. Na
Exact mass: 461.9963
Mol weight: 462.47

Efficacy
Antibacterial, Cell wall biosynthesis inhibitor

Targets
penicillin binding protein

Pathways of the targets
Peptidoglycan biosynthesis (ko00550)

Interactions
Drug interaction

Class
Antibacterial
DG01710  beta-Lactam antibiotic
DG01714  Cephalosporin skeleton group
DG01488  Cephem
DG01774  First-generation cephalosporin

Classification
Anatomical Therapeutic Chemical (ATC) classification > J ANTIINFECTIVES FOR SYSTEMIC USE > J01 ANTIBACTERIALS FOR SYSTEMIC USE > J01D OTHER BETA-LACTAM ANTIBACTERIALS > J01DB First-generation cephalosporins > J01DB12 Ceftezole
Drug groups > Antibacterial > DG01710  beta-Lactam antibiotic > DG01714  Cephalosporin skeleton group > DG01488  Cephem > DG00556  Ceftezole
Drug groups > Antibacterial > DG01774  First-generation cephalosporin > DG00556  Ceftezole
Antimicrobials > Antibacterials > Cell wall biosynthesis inhibitor, beta-lactam > First-generation cephalosporin

Comment
ATC code: J01DB12
Chemical structure group: DG00556

Cross-references
CAS: 41136-22-5
PubChem: 7848580
ChEBI: 31382
LigandBox: D01517
J-GLOBAL: J66.409J
